Organism: Prochlorococcus marinus (strain SARG / CCMP1375 / SS120)

Sub-pathway: chorismate from D-erythrose 4-phosphate and phosphoenolpyruvate
Step 2 of 7: 3-dehydroquinate synthase, gene aroB (Pro_1009), UniProt Q7VBT3, EC 4.2.3.4
  7-phospho-2-dehydro-3-deoxy-D-arabino-heptonate = 3-dehydroquinate + phosphate [RHEA:21968]
  Cofactors: NAD(+), Co(2+), Zn(2+)
  Location: Cytoplasm
  Evidence for the pathway: by sequence model
Step 3 of 7: 3-dehydroquinate dehydratase, gene aroQ (Pro_0384), UniProt Q7VDJ2, EC 4.2.1.10
  3-dehydroquinate = 3-dehydroshikimate + H2O [RHEA:21096]
  Function: Catalyzes a trans-dehydration via an enolate intermediate.
  Evidence for the pathway: by sequence model
Step 5 of 7: Shikimate kinase, gene aroK (Pro_0128), UniProt Q7VE85, EC 2.7.1.71
  shikimate + ATP = 3-phosphoshikimate + ADP + H(+) [RHEA:13121]
  Cofactors: Mg(2+)
  Location: Cytoplasm
  Function: Catalyzes the specific phosphorylation of the 3-hydroxyl group of shikimic acid using ATP as a cosubstrate.
  Evidence for the pathway: by sequence model
Step 7 of 7: Chorismate synthase, gene aroC (Pro_0253), UniProt P46894, EC 4.2.3.5
  5-O-(1-carboxyvinyl)-3-phosphoshikimate = chorismate + phosphate [RHEA:21020]
  Cofactors: FMNH2
  Evidence for the pathway: by sequence model

Pathway: chorismate biosynthesis (metabolic intermediate biosynthesis) in Prochlorococcus marinus (strain SARG / CCMP1375 / SS120).
